microRNA: mmu-miR-23a-5p
Species: Mus musculus
Database: miRTarBase
Content: experimentally tested microRNA to target interactions; genes are those of the organism named

Repressed targets with strong evidence (2):
- Casp7 (caspase 7): Luciferase reporter assay; PMID 28400445
- Pten (phosphatase and tensin homolog): Luciferase reporter assay; PMID 28400445
